Benzyl Alcohol
Homo sapiens, Comparative Toxicogenomics Database, MeSH D019905

Benzyl Alcohol results in increased expression of protein:
- IL1A, LIF (PMID 19878710)

Interactions in context:
- AKR1B1 protein results in increased oxidation of Benzyl Alcohol (PMID 17194029)
- CYP2A6 protein results in increased chemical synthesis of Benzyl Alcohol (PMID 10616189)
- SULT1A1 protein results in increased sulfation of Benzyl Alcohol (PMID 26663444)
- SULT1A2 protein results in increased sulfation of Benzyl Alcohol (PMID 26663444)
- SULT1A3 protein results in increased sulfation of Benzyl Alcohol (PMID 26663444)
- SULT1B1 protein results in increased sulfation of Benzyl Alcohol (PMID 26663444)

Effects on cell and tissue processes:
- Benzyl Alcohol results in decreased cellular metabolic process, in Lung, Epithelial Cells, Cell Line (PMID 30808901)
- Benzyl Alcohol results in increased negative regulation of cell population proliferation, in Keratinocytes, Cell Line (PMID 19878710)
- Benzyl Alcohol affects plasma membrane organization, in Caco-2 Cells (PMID 34417632)
